Relations of Homo sapiens ALDH1B1 in Recon X, through Pathway Commons
Pathway Commons derived these pairs by rule from the database's reactions. Any PMIDs belong to those reactions, and may not test the pair.

ALDH1B1 catalyses a step that follows the step catalysed by ABCD1 [PMID 9866202, 10521434, 14598172, 16489927]; ACAA1 [PMID 3597357, 4062874, 10453733, 10502673, 11047755]; ACAA2 [PMID 3597357, 4062874, 10453733, 10502673, 11047755, 12654921 and 2 more]; ACADM [PMID 12654921, 20195903, 20490924]; ACO1 [PMID 9866202, 10419470, 10521434, 16489927, 17244191, 17244192]; ACO2 [PMID 9866202, 10419470, 10521434, 16489927, 17244191, 17244192]; ACSL1 [PMID 9784915, 9799565, 9862787, 11368003]; ACSL3 [PMID 9784915, 9799565, 9862787, 11368003]; ACSL4 [PMID 9784915, 9799565, 9862787, 11368003]; ACSL5 [PMID 9784915, 9799565, 9862787, 11368003]; ADHFE1 [PMID 9799565, 9862787, 10336614, 11306106, 11368003]; ALDH1A3 [PMID 2396980, 3578517, 9160046, 15843442]; ALDH3A1 [PMID 2396980, 3578517, 9160046, 15843442]; ALDH3B1 [PMID 2396980, 3578517, 9160046, 15843442]; ALDH3B2 [PMID 2396980, 3578517, 9160046, 15843442]; CFAP410 [PMID 340460, 2115809, 2923620, 3338458, 8401296, 8549872 and 7 more]; COX4I1 [PMID 10453733, 10869362, 11047755, 12241082]; COX4I2 [PMID 10453733, 10869362, 11047755, 12241082]; COX5A [PMID 10453733, 10869362, 11047755, 12241082]; COX5B [PMID 10453733, 10869362, 11047755, 12241082]; COX6A1 [PMID 10453733, 10869362, 11047755, 12241082]; COX6A2 [PMID 10453733, 10869362, 11047755, 12241082]; COX6B1 [PMID 10453733, 10869362, 11047755, 12241082]; COX6B2 [PMID 10453733, 10869362, 11047755, 12241082]; COX6C [PMID 10453733, 10869362, 11047755, 12241082].
ALDH1B1 catalyses a step that follows the step catalysed by COX7A1 [PMID 10453733, 10869362, 11047755, 12241082]; COX7A2 [PMID 10453733, 10869362, 11047755, 12241082]; COX7A2L [PMID 10453733, 10869362, 11047755, 12241082]; COX7B [PMID 10453733, 10869362, 11047755, 12241082]; COX7B2 [PMID 10453733, 10869362, 11047755, 12241082]; COX7C [PMID 10453733, 10869362, 11047755, 12241082]; COX8A [PMID 10453733, 10869362, 11047755, 12241082]; COX8C [PMID 10453733, 10869362, 11047755, 12241082]; CROT [PMID 4452359, 6137188, 7567999, 7834997, 8962082, 10486279 and 1 more]; CYC1 [PMID 10453733, 11047755]; CYP27A1 [PMID 1591235, 9660774]; DHODH [PMID 9693067, 10453733, 10727948, 11047755]; DHRS4 [PMID 8847485, 9799565, 9862787, 11368003]; ECHS1 [PMID 12654921, 20195903, 20490924]; ECI1 [PMID 7775433, 11356164, 12654921]; ECI2 [PMID 7775433, 11356164, 12654921]; ENTPD1 [PMID 3081514, 10453733, 11047755]; ENTPD3 [PMID 3081514, 10453733, 11047755]; ENTPD8 [PMID 3081514, 10453733, 11047755]; ETFDH [PMID 10444348, 10453733, 11047755, 12049629]; FASN [PMID 5487878, 6338006, 6379302, 7567999, 8155713, 9538213 and 1 more]; GPT [PMID 9866202, 10521434, 16489927]; GPT2 [PMID 9866202, 10521434, 16489927]; HADH [PMID 12654921, 20195903, 20490924]; HADHB [PMID 3597357, 4062874, 10453733, 10502673, 11047755].
ALDH1B1 catalyses a step that follows the step catalysed by IDH1 [PMID 9866202, 10521434, 16489927]; IDH2 [PMID 8187868, 9866202, 10521434, 12234803, 16489927]; IREB2 [PMID 9866202, 10419470, 10521434, 16489927, 17244191, 17244192]; LEFTY1 [PMID 3597357, 9214289, 10453733, 11047755]; MARK1 [PMID 340460, 2115809, 2923620, 3338458, 8401296, 8549872 and 7 more]; MECR [PMID 4452359, 6137188, 7567999, 7834997, 8962082, 11750882]; MYO5B [PMID 3597357, 4062874, 10453733, 10502673, 11047755]; NDUFA1 [PMID 7180843, 10453733, 11047755, 19185523, 19185524]; NDUFA10 [PMID 7180843, 10453733, 11047755, 19185523, 19185524]; NDUFA11 [PMID 7180843, 10453733, 11047755, 19185523, 19185524]; NDUFA12 [PMID 7180843, 10453733, 11047755, 19185523, 19185524]; NDUFA13 [PMID 7180843, 10453733, 11047755, 19185523, 19185524]; NDUFA2 [PMID 7180843, 10453733, 11047755, 19185523, 19185524]; NDUFA3 [PMID 7180843, 10453733, 11047755, 19185523, 19185524]; NDUFA4 [PMID 7180843, 10453733, 11047755, 19185523, 19185524]; NDUFA5 [PMID 7180843, 10453733, 11047755, 19185523, 19185524]; NDUFA6 [PMID 7180843, 10453733, 11047755, 19185523, 19185524]; NDUFA7 [PMID 7180843, 10453733, 11047755, 19185523, 19185524]; NDUFA8 [PMID 7180843, 10453733, 11047755, 19185523, 19185524]; NDUFA9 [PMID 7180843, 10453733, 11047755, 19185523, 19185524]; NDUFAB1 [PMID 7180843, 10453733, 11047755, 19185523, 19185524]; NDUFB1 [PMID 7180843, 10453733, 11047755, 19185523, 19185524]; NDUFB10 [PMID 7180843, 10453733, 11047755, 19185523, 19185524]; NDUFB2 [PMID 7180843, 10453733, 11047755, 19185523, 19185524]; NDUFB3 [PMID 7180843, 10453733, 11047755, 19185523, 19185524].
ALDH1B1 catalyses a step that follows the step catalysed by NDUFB4 [PMID 7180843, 10453733, 11047755, 19185523, 19185524]; NDUFB5 [PMID 7180843, 10453733, 11047755, 19185523, 19185524]; NDUFB6 [PMID 7180843, 10453733, 11047755, 19185523, 19185524]; NDUFB7 [PMID 7180843, 10453733, 11047755, 19185523, 19185524]; NDUFB8 [PMID 7180843, 10453733, 11047755, 19185523, 19185524]; NDUFB9 [PMID 7180843, 10453733, 11047755, 19185523, 19185524]; NDUFC1 [PMID 7180843, 10453733, 11047755, 19185523, 19185524]; NDUFC2 [PMID 7180843, 10453733, 11047755, 19185523, 19185524]; NDUFS1 [PMID 7180843, 10453733, 11047755, 19185523, 19185524]; NDUFS2 [PMID 7180843, 10453733, 11047755, 19185523, 19185524]; NDUFS3 [PMID 7180843, 10453733, 11047755, 19185523, 19185524]; NDUFS4 [PMID 7180843, 10453733, 11047755, 19185523, 19185524]; NDUFS5 [PMID 7180843, 10453733, 11047755, 19185523, 19185524]; NDUFS6 [PMID 7180843, 10453733, 11047755, 19185523, 19185524]; NDUFS7 [PMID 7180843, 10453733, 11047755, 19185523, 19185524]; NDUFS8 [PMID 7180843, 10453733, 11047755, 19185523, 19185524]; NDUFV1 [PMID 7180843, 10453733, 11047755, 19185523, 19185524]; NDUFV2 [PMID 7180843, 10453733, 11047755, 19185523, 19185524]; NDUFV3 [PMID 7180843, 10453733, 11047755, 19185523, 19185524]; PANK1 [PMID 1121274, 1679347, 3194209, 6378901, 8241273, 12654921]; PANK2 [PMID 1121274, 1679347, 3194209, 6378901, 8241273, 12654921]; PANK3 [PMID 1121274, 1679347, 3194209, 6378901, 8241273, 12654921]; PANK4 [PMID 1121274, 1679347, 3194209, 6378901, 8241273, 12654921]; PECR [PMID 4452359, 6137188, 7567999, 7834997, 8962082, 11750882]; PFKL [PMID 340460, 2115809, 2923620, 3338458, 8401296, 8549872 and 7 more].
ALDH1B1 catalyses a step that follows the step catalysed by PFKM [PMID 340460, 2115809, 2923620, 3338458, 8401296, 8549872 and 7 more]; PFKP [PMID 340460, 2115809, 2923620, 3338458, 8401296, 8549872 and 7 more]; PYCR1 [PMID 3597357, 9214289, 10453733, 11047755]; PYCR2 [PMID 3597357, 9214289, 10453733, 11047755]; PYCR3 [PMID 3597357, 9214289, 10453733, 11047755]; QDPR [PMID 9866202, 10521434, 15263083, 16489927, 16511074]; SLC25A21 [PMID 2160277, 11083877]; TUBA8 [PMID 7775433, 11356164, 12654921]; TUSC3 [PMID 7180843, 10453733, 11047755, 19185523, 19185524]; UQCR10 [PMID 10453733, 11047755]; UQCR11 [PMID 10453733, 11047755]; UQCRB [PMID 10453733, 11047755]; UQCRC1 [PMID 10453733, 11047755]; UQCRC2 [PMID 10453733, 11047755]; UQCRFS1 [PMID 10453733, 11047755]; UQCRH [PMID 10453733, 11047755]; UQCRQ [PMID 10453733, 11047755].
ALDH1B1 catalyses a step that precedes the step catalysed by ABAT [PMID 15304357]; ABCD1 [PMID 9866202, 10521434, 14598172, 16489927]; ACAA1 [PMID 3597357, 4062874, 10453733, 10502673, 11047755]; ACAA2 [PMID 3597357, 4062874, 10453733, 10502673, 11047755, 12654921 and 2 more]; ACADM [PMID 1730577, 1912723, 7318031, 12654921, 20195903, 20490924]; ACO1 [PMID 9866202, 10419470, 10521434, 16489927, 17244191, 17244192]; ACO2 [PMID 9866202, 10419470, 10521434, 16489927, 17244191, 17244192]; ACSL1 [PMID 9784915, 9799565, 9862787, 11368003]; ACSL3 [PMID 9784915, 9799565, 9862787, 11368003]; ACSL4 [PMID 9784915, 9799565, 9862787, 11368003]; ACSL5 [PMID 9784915, 9799565, 9862787, 11368003]; ACSS1 [PMID 18196, 4065146, 4326157, 10631996, 11150295, 16788062 and 6 more]; ADHFE1 [PMID 9799565, 9862787, 11368003]; CANT1 [PMID 12234496, 12600208, 15652174, 16752921, 17095758]; CFAP410 [PMID 340460, 2115809, 2923620, 3338458, 8401296, 8549872 and 7 more]; COX4I1 [PMID 10453733, 10869362, 11047755, 12241082]; COX4I2 [PMID 10453733, 10869362, 11047755, 12241082]; COX5A [PMID 10453733, 10869362, 11047755, 12241082]; COX5B [PMID 10453733, 10869362, 11047755, 12241082]; COX6A1 [PMID 10453733, 10869362, 11047755, 12241082]; COX6A2 [PMID 10453733, 10869362, 11047755, 12241082]; COX6B1 [PMID 10453733, 10869362, 11047755, 12241082]; COX6B2 [PMID 10453733, 10869362, 11047755, 12241082]; COX6C [PMID 10453733, 10869362, 11047755, 12241082]; COX7A1 [PMID 10453733, 10869362, 11047755, 12241082].
ALDH1B1 catalyses a step that precedes the step catalysed by COX7A2 [PMID 10453733, 10869362, 11047755, 12241082]; COX7A2L [PMID 10453733, 10869362, 11047755, 12241082]; COX7B [PMID 10453733, 10869362, 11047755, 12241082]; COX7B2 [PMID 10453733, 10869362, 11047755, 12241082]; COX7C [PMID 10453733, 10869362, 11047755, 12241082]; COX8A [PMID 10453733, 10869362, 11047755, 12241082]; COX8C [PMID 10453733, 10869362, 11047755, 12241082]; CROT [PMID 4452359, 6137188, 7567999, 7834997, 8962082, 11750882]; CYC1 [PMID 10453733, 11047755]; CYP27A1 [PMID 1591235, 9660774]; DHODH [PMID 9693067, 10453733, 10727948, 11047755]; DHRS4 [PMID 8847485, 9799565, 9862787, 11368003]; ECHS1 [PMID 1730577, 1912723, 7318031, 12654921, 20195903, 20490924]; ECI1 [PMID 7775433, 11356164, 12654921]; ECI2 [PMID 7775433, 11356164, 12654921]; ENTPD1 [PMID 3081514, 10453733, 11047755]; ENTPD3 [PMID 3081514, 10453733, 11047755]; ENTPD8 [PMID 3081514, 10453733, 11047755]; ETFDH [PMID 10444348, 10453733, 11047755, 12049629]; FASN [PMID 5487878, 6338006, 6379302, 8155713, 9538213, 11182138]; GPT [PMID 9866202, 10521434, 16489927]; GPT2 [PMID 9866202, 10521434, 16489927]; HADH [PMID 12654921, 20195903, 20490924]; HADHB [PMID 3597357, 4062874, 10453733, 10502673, 11047755]; IDH1 [PMID 9866202, 10521434, 16489927].
ALDH1B1 catalyses a step that precedes the step catalysed by IDH2 [PMID 8187868, 9866202, 10521434, 12234803, 16489927]; IDH3A [PMID 9866202, 10521434, 10601238, 14555658, 16489927]; IDH3B [PMID 9866202, 10521434, 10601238, 14555658, 16489927]; IDH3G [PMID 9866202, 10521434, 10601238, 14555658, 16489927]; IREB2 [PMID 9866202, 10419470, 10521434, 16489927, 17244191, 17244192]; LDHA [PMID 2296157, 6487654, 9927705, 15987839]; LEFTY1 [PMID 3597357, 9214289, 10453733, 11047755]; MARK1 [PMID 340460, 2115809, 2923620, 3338458, 8401296, 8549872 and 7 more]; MECR [PMID 4452359, 6137188, 7567999, 7834997, 8962082, 11750882]; MYO5B [PMID 3597357, 4062874, 10453733, 10502673, 11047755]; NDUFA1 [PMID 7180843, 10453733, 11047755, 19185523, 19185524]; NDUFA10 [PMID 7180843, 10453733, 11047755, 19185523, 19185524]; NDUFA11 [PMID 7180843, 10453733, 11047755, 19185523, 19185524]; NDUFA12 [PMID 7180843, 10453733, 11047755, 19185523, 19185524]; NDUFA13 [PMID 7180843, 10453733, 11047755, 19185523, 19185524]; NDUFA2 [PMID 7180843, 10453733, 11047755, 19185523, 19185524]; NDUFA3 [PMID 7180843, 10453733, 11047755, 19185523, 19185524]; NDUFA4 [PMID 7180843, 10453733, 11047755, 19185523, 19185524]; NDUFA5 [PMID 7180843, 10453733, 11047755, 19185523, 19185524]; NDUFA6 [PMID 7180843, 10453733, 11047755, 19185523, 19185524]; NDUFA7 [PMID 7180843, 10453733, 11047755, 19185523, 19185524]; NDUFA8 [PMID 7180843, 10453733, 11047755, 19185523, 19185524]; NDUFA9 [PMID 7180843, 10453733, 11047755, 19185523, 19185524]; NDUFAB1 [PMID 7180843, 10453733, 11047755, 19185523, 19185524]; NDUFB1 [PMID 7180843, 10453733, 11047755, 19185523, 19185524].
ALDH1B1 catalyses a step that precedes the step catalysed by NDUFB10 [PMID 7180843, 10453733, 11047755, 19185523, 19185524]; NDUFB2 [PMID 7180843, 10453733, 11047755, 19185523, 19185524]; NDUFB3 [PMID 7180843, 10453733, 11047755, 19185523, 19185524]; NDUFB4 [PMID 7180843, 10453733, 11047755, 19185523, 19185524]; NDUFB5 [PMID 7180843, 10453733, 11047755, 19185523, 19185524]; NDUFB6 [PMID 7180843, 10453733, 11047755, 19185523, 19185524]; NDUFB7 [PMID 7180843, 10453733, 11047755, 19185523, 19185524]; NDUFB8 [PMID 7180843, 10453733, 11047755, 19185523, 19185524]; NDUFB9 [PMID 7180843, 10453733, 11047755, 19185523, 19185524]; NDUFC1 [PMID 7180843, 10453733, 11047755, 19185523, 19185524]; NDUFC2 [PMID 7180843, 10453733, 11047755, 19185523, 19185524]; NDUFS1 [PMID 7180843, 10453733, 11047755, 19185523, 19185524]; NDUFS2 [PMID 7180843, 10453733, 11047755, 19185523, 19185524]; NDUFS3 [PMID 7180843, 10453733, 11047755, 19185523, 19185524]; NDUFS4 [PMID 7180843, 10453733, 11047755, 19185523, 19185524]; NDUFS5 [PMID 7180843, 10453733, 11047755, 19185523, 19185524]; NDUFS6 [PMID 7180843, 10453733, 11047755, 19185523, 19185524]; NDUFS7 [PMID 7180843, 10453733, 11047755, 19185523, 19185524]; NDUFS8 [PMID 7180843, 10453733, 11047755, 19185523, 19185524]; NDUFV1 [PMID 7180843, 10453733, 11047755, 19185523, 19185524]; NDUFV2 [PMID 7180843, 10453733, 11047755, 19185523, 19185524]; NDUFV3 [PMID 7180843, 10453733, 11047755, 19185523, 19185524]; PANK1 [PMID 1121274, 1679347, 3194209, 6378901, 8241273, 12654921]; PANK2 [PMID 1121274, 1679347, 3194209, 6378901, 8241273, 12654921]; PANK3 [PMID 1121274, 1679347, 3194209, 6378901, 8241273, 12654921].
ALDH1B1 catalyses a step that precedes the step catalysed by PANK4 [PMID 1121274, 1679347, 3194209, 6378901, 8241273, 12654921]; PECR [PMID 4452359, 6137188, 7567999, 7834997, 8962082, 11750882]; PFKL [PMID 340460, 2115809, 2923620, 3338458, 8401296, 8549872 and 7 more]; PFKM [PMID 340460, 2115809, 2923620, 3338458, 8401296, 8549872 and 7 more]; PFKP [PMID 340460, 2115809, 2923620, 3338458, 8401296, 8549872 and 7 more]; PYCR1 [PMID 3597357, 9214289, 10453733, 11047755]; PYCR2 [PMID 3597357, 9214289, 10453733, 11047755]; PYCR3 [PMID 3597357, 9214289, 10453733, 11047755]; QDPR [PMID 9866202, 10521434, 15263083, 16489927, 16511074]; SLC25A21 [PMID 2160277, 11083877]; TUBA8 [PMID 7775433, 11356164, 12654921]; TUSC3 [PMID 7180843, 10453733, 11047755, 19185523, 19185524]; UQCR10 [PMID 10453733, 11047755]; UQCR11 [PMID 10453733, 11047755]; UQCRB [PMID 10453733, 11047755]; UQCRC1 [PMID 10453733, 11047755]; UQCRC2 [PMID 10453733, 11047755]; UQCRFS1 [PMID 10453733, 11047755]; UQCRH [PMID 10453733, 11047755]; UQCRQ [PMID 10453733, 11047755].
ALDH1B1 controls consumption of (5-hydroxyindol-3-yl)acetaldehyde [PMID 11306106]; (R)-lactaldehyde [PMID 2296157, 6487654, 15987839]; (S)-lactaldehyde [PMID 2296157, 6487654, 15987839]; 20-oxoleukotriene B4(1-) [PMID 9799565, 9862787, 11368003]; 3-aminopropanal; 3alpha,7alpha,12alpha-trihydroxy-5beta-cholestan-26-oic acid [PMID 1591235]; 3alpha,7alpha-dihydroxy-5beta-cholestan-26-al [PMID 8155713, 9538213, 11182138]; 3alpha,7alpha-dihydroxy-5beta-cholestan-26-oic acid [PMID 8155713, 9538213, 11182138]; 4-acetamidobutanal; D-glucurono-6,3-lactone [PMID 3779687]; IDP(3-) [PMID 15652174, 16752921, 17095758]; ITP(3-) [PMID 15652174, 16752921, 17095758]; L-2-aminoadipate(1-) [PMID 2160277]; L-allysine [PMID 2160277]; acetaldehyde [PMID 18196, 4065146, 7779080, 10631996, 18983992, 18983993 and 3 more]; acetoacetyl-[acp] [PMID 4452359, 6137188, 7567999, 7834997, 8962082, 11750882]; decanoyl-CoA(4-) [PMID 12654921]; ferricytochrome c [PMID 10453733, 11047755]; glycolaldehyde [PMID 9038835, 11434452]; imidazole-4-acetaldehyde [PMID 2071588]; indol-3-ylacetaldehyde [PMID 6377948, 18983992, 18983993]; isocitrate(3-) [PMID 9866202, 10521434, 16489927]; oxalatosuccinate(3-) [PMID 9866202, 10521434, 16489927]; perillyl aldehyde; trans-dec-2-enoyl-CoA(4-) [PMID 12654921].
ALDH1B1 controls consumption of ubiquinol-10 [PMID 10453733, 11047755].
ALDH1B1 controls production of (5-hydroxyindol-3-yl)acetic acid [PMID 11306106]; (R)-lactate [PMID 2296157, 6487654, 15987839]; (S)-lactate [PMID 2296157, 6487654, 15987839]; 20-oxoleukotriene B4(1-) [PMID 9799565, 9862787, 11368003]; 3alpha,7alpha,12alpha-trihydroxy-5beta-cholestan-26-oic acid [PMID 1591235]; 3alpha,7alpha-dihydroxy-5beta-cholestan-26-al [PMID 8155713, 9538213, 11182138]; 3alpha,7alpha-dihydroxy-5beta-cholestan-26-oic acid [PMID 8155713, 9538213, 11182138]; 4-acetamidobutanoate; D-glucarate(2-) [PMID 3779687]; IDP(3-) [PMID 15652174, 16752921, 17095758]; ITP(3-) [PMID 15652174, 16752921, 17095758]; L-2-aminoadipate(1-) [PMID 2160277]; L-allysine [PMID 2160277]; acetate [PMID 18196, 4065146, 10631996, 18983992, 18983993, 19382904 and 2 more]; acetoacetyl-[acp] [PMID 4452359, 6137188, 7567999, 7834997, 8962082, 11750882]; beta-alanine; coenzyme Q10 [PMID 10453733, 11047755]; decanoyl-CoA(4-) [PMID 12654921]; ferrocytochrome c [PMID 10453733, 11047755]; glycolate [PMID 9038835, 11434452]; imidazol-4-ylacetate [PMID 2071588]; indole-3-acetate [PMID 6377948, 18983992, 18983993]; isocitrate(3-) [PMID 9866202, 10521434, 16489927]; oxalatosuccinate(3-) [PMID 9866202, 10521434, 16489927]; perillic acid.
ALDH1B1 controls production of trans-dec-2-enoyl-CoA(4-) [PMID 12654921].